β-alanine biosynthesis I

Organism: Mus musculus
Source: MouseCyc (gene list; steps from MetaCyc)

Steps:
1. propane-1,3-diamine + H2O + dioxygen => 3-aminopropanal + ammonium + hydrogen peroxide (EC 1.4.3.22; RXN-6381)
2. 3-aminopropanal + NAD(P)+ + H2O => β-alanine + NAD(P)H + 2 H+ (EC 1.2.1.8; RXN-6382)

Genes (10): Abp1, Aoc3, Aoc2, Aldh9a1, Aldh2, Aldh3a2, Aldh7a1, Aldh1a7, Paox, Smox

Identifier: PWY-3981
Synonyms: β-alanine biosynthesis I; β-alanine biosynthesis from polyamines
Pathway class: β Alanine Biosynthesis
Linked pathways: spermidine -> spermidine biosynthesis I; β-alanine -> phosphopantothenate biosynthesis I
Expected taxonomic range: Viridiplantae

Summary (from the reference record of this pathway):
General Background

β-Alanine is a central component of pantothenate biosynthesis. In bacteria the synthesis of β-alanine occurs through the decarboxylation of L-aspartate (see β-alanine biosynthesis III). This route of biosynthesis however appears to be unique to prokaryotes and absent in eukaryotes. In several plants species as well as yeast β-alanine was shown to be derived from the degradation of polyamines such as spermine and spermidine. Radiotracer experiments in Zea mays showed that maize shoots can convert spermidine and spermine to β-alanine and its biosynthesis intermediate 1,3-diaminopropane [Terano78]. Similarly fruit pericarp discs of tomato (Solanum lycopersicum) were shown to catabolize radiolabeled spermidine to putrescine and β-alanine [Rastogi89].
